TRAF2-TRADD complex
Homo sapiens, CORUM

TRADD and TRAF2 form a ternary complex with the viral protein NS5A.

Functions: apoptotic process
Cell line: HEK 293T cells
Purification: coimmunoprecipitation
Reference: PMID 12796506

Subunits (2):
- TRADD (TNFRSF1A associated via death domain): Tumor necrosis factor receptor type 1-associated DEATH domain protein
- TRAF2 (TNF receptor associated factor 2): TNF receptor-associated factor 2
